Neoxanthin <=> 9'-cis-Neoxanthin
KEGG reaction R06949

Equation
Neoxanthin <=> 9'-cis-Neoxanthin

Compounds
Neoxanthin (C08606, C40H56O4)
9'-cis-Neoxanthin (C13431, C40H56O4)

Substrate-product pairs
Neoxanthin / 9'-cis-Neoxanthin (RC01640)

Pathways
Carotenoid biosynthesis (map00906)
Metabolic pathways (map01100)
Biosynthesis of secondary metabolites (map01110)
